Compound: Guazatine
KEGG compound C10997
Also called: Iminoctadine

## Properties
* Formula: C18H41N7
* Exact mass: 355.3423
* Mol weight: 355.565

## Cross-references
* CAS: 13516-27-3
* PubChem: 13180
* ChEBI: 5569
* PDB-CCD: GZZ[PDBj]
* NIKKAJI: J1.861I
